OptFlux repository model AraGEM: Caffeine metabolism
Organism: Arabidopsis thaliana
5 reactions and 2 genes.

reaction | equation | compartment | EC | gene rule | PMID
R07942_c: ATXDH1 (XANTHINE DEHYDROGENASE 1); xanthine dehydrogenase | 1-Methylxanthine + H2O_c + Oxygen_c → 1-Methyluric acid + H2O2 | cytosol | 1.17.1.4, 1.17.3.2 | XDH1 | -
R07977_c: ATXDH1 (XANTHINE DEHYDROGENASE 1); xanthine dehydrogenase | 1,7-Dimethylxanthine + Oxygen_c + H2O_c → 1,7-Dimethyluric acid + H2O2 | cytosol | 1.17.1.4, 1.17.3.2 | XDH1 | -
R07978_c: ATXDH1 (XANTHINE DEHYDROGENASE 1); xanthine dehydrogenase | Theobromine + H2O_c + Oxygen_c → 3,7-Dimethyluric acid + H2O2 | cytosol | 1.17.1.4, 1.17.3.2 | XDH1 | -
R07979_c: ATXDH1 (XANTHINE DEHYDROGENASE 1); xanthine dehydrogenase | 7-Methylxanthine + Oxygen_c + H2O_c → 7-Methyluric acid + H2O2 | cytosol | 1.17.1.4, 1.17.3.2 | XDH1 | -
R07981_c: uricase / urate oxidase / nodulin 35, putative | 1,3,7-Trimethyluric acid + Oxygen_c + 2 H2O_c → 3,6,8-Trimethylallantoin + CO2_c + H2O2 | cytosol | 1.7.3.3 | AT2G26230 | -